EC 6.1.2.1: D-alanine--(R)-lactate ligase

Class: Ligases (EC 6.-.-.-) > Forming carbon-oxygen bonds (EC 6.1.-.-) > Acid--alcohol ligases (ester synthases) (EC 6.1.2.-)
Reaction catalysed:
- (R)-lactate + D-alanine + ATP = D-alanyl-(R)-lactate + ADP + phosphate
Rhea reactions: (R)-lactate + D-alanine + ATP = D-alanyl-(R)-lactate + ADP + phosphate (RHEA:37347)
Comments:
- The product of this enzyme, the depsipeptide D-alanyl-(R)-lactate, can be incorporated into the peptidoglycan pentapeptide instead of the usual D-alanyl-D-alanine dipeptide, which is formed by EC 6.3.2.4.
- The resulting peptidoglycan does not bind the glycopeptide antibiotics vancomycin and teicoplanin, conferring resistance on the bacteria.
Cofactors recorded on its proteins: Mg(2+) (2), Mn(2+) (2)

Swiss-Prot proteins (2 in 2 organisms):
- Enterococcus faecalis (strain ATCC 700802 / V583): vanB (Q06893)
- Enterococcus faecium (Streptococcus faecium): vanA (P25051)
